MNXR196251: premithramycin-B,NADPH:oxygen oxidoreductase

Reaction: mithramycin DK (MNXM12270) + CO2 (MNXM13) + NADP(+) (MNXM5) = Premithramycin B (MNXM1372565) + 2 H(+) (MNXM1) + O2 (MNXM735438) + NADPH (MNXM738702)
Mass and charge balanced.
EC numbers: 1.14.13.-

The same reaction in each source database:
- ModelSEED rxn16194 (premithramycin-B,NADPH:oxygen oxidoreductase; R09353): NADPH + O2 + 2 H+ + Premithramycin B = NADP + CO2 + Mithramycin DK
